OptFlux repository model Arabidopsis_core_model: cellulose synthesis
Organism: Arabidopsis thaliana
3 reactions and 10 genes.

1. cellulose synthase (CeS_c1), EC 2.4.1.12
   H2O, water + UDP-Glucose → Uridine diphosphate + Cellulose, 1 repeat units  (cytosol)
   Genes: CESA1 [AT4G32410] or CESA2 [AT4G39350] or CEV1 [AT5G05170] or CESA4 [AT5G44030] or CESA5 [AT5G09870] or CESA6 [AT5G64740] or IRX3 [AT5G17420] or IRX1 [AT4G18780] or CESA9 [AT2G21770] or CESA10 [AT2G25540]

2. cellulose synthase (CeS_c2), EC 2.4.1.12
   UDP-Glucose + Cellulose, 1 repeat units → Uridine diphosphate + Cellulose, 2 repeat units  (cytosol)
   Genes: CESA1 [AT4G32410] or CESA2 [AT4G39350] or CEV1 [AT5G05170] or CESA4 [AT5G44030] or CESA5 [AT5G09870] or CESA6 [AT5G64740] or IRX3 [AT5G17420] or IRX1 [AT4G18780] or CESA9 [AT2G21770] or CESA10 [AT2G25540]

3. cellulose synthase (CeS_c3), EC 2.4.1.12
   UDP-Glucose + Cellulose, 2 repeat units → Uridine diphosphate + Cellulose, 3 repeat units  (cytosol)
   Genes: CESA1 [AT4G32410] or CESA2 [AT4G39350] or CEV1 [AT5G05170] or CESA4 [AT5G44030] or CESA5 [AT5G09870] or CESA6 [AT5G64740] or IRX3 [AT5G17420] or IRX1 [AT4G18780] or CESA9 [AT2G21770] or CESA10 [AT2G25540]